MNXR199996: reaction in the MetaNetX namespace

Reaction: Yaequinolone J2 = (4E)-2-methyl-6-methylidenenona-2,4-dienyl-quinolinone B
Mass and charge balanced.

The same reaction in each source database:
- MetaCyc RXN-23360: (4E)-2-methyl-6-methylidenenona-2,4-dienyl-quinolinone B => yaequinolone J2
